NAD salvage pathway IV (from nicotinamide riboside)

Organism: Escherichia coli K-12 MG1655
Source: EcoCyc 27.1

Steps:
1. 1-(β-D ribofuranosyl)nicotinamide + ATP => H+ + β-nicotinamide D-ribonucleotide + ADP (EC 2.7.1.22; RIBOSYLNICOTINAMIDE-KINASE-RXN)
   enzyme: ribosylnicotinamide kinase, encoded by nadR (b4390); evidence: computational, PMID 12446641
2. H+ + β-nicotinamide D-ribonucleotide + ATP => NAD+ + diphosphate (EC 2.7.7.1; 2.7.7.1-RXN)
   enzyme: NMN adenylyltransferase, encoded by nadR (b4390); cofactors: Mg2+; Km β-nicotinamide D-ribonucleotide 700 µM, ATP 1.7 µM; evidence: experimental, PMID 10464228

Genes (1): nadR

Identifier: PWY3O-4106
Synonyms: nicotinamide riboside salvage pathway; nicotinamide adenine dinucleotide salvage
Pathway class: NAD Biosynthesis
Linked pathways: 1-(β-D ribofuranosyl)nicotinamide -> 1-(β-D ribofuranosyl)nicotinamide [out] => 1-(β-D ribofuranosyl)nicotinamide [in]
